MDH2 (malate dehydrogenase 2, NAD (mitochondrial))
Signalling relations curated in SPIKE. Organism: Homo sapiens.

Interacts with: CS (IP) [PMID 16189514]; GOT2 (IP) [PMID 16189514]; FH (IP) [PMID 16189514]; WARS1 (IP) [PMID 16169070]; NDUFS1 (IP) [PMID 16189514]